MNXR110432: R06665

Reaction: Urdamycinone F = Aquayamycin + H2O
Mass and charge balanced.
Compounds:
- Urdamycinone F (MNXM6470; chebi:32284), C25H28O11, charge 0, SMILES C[C@H]1O[C@@H](C2=CC=C3C(=O)C4=C(C(=O)C3=C2O)[C@H](O)C[C@]2(O)C[C@@](C)(O)CC(=O)[C@]42O)C[C@@H](O)[C@@H]1O
- Aquayamycin (MNXM7080; chebi:31230), C25H26O10, charge 0, SMILES C[C@H]1O[C@@H](C2=CC=C3C(=O)C4=C(C=C[C@]5(O)C[C@@](C)(O)CC(=O)[C@]45O)C(=O)C3=C2O)C[C@@H](O)[C@@H]1O
- H2O (WATER; mnx:WATER), H2O, charge 0, SMILES [H]O[H]

The same reaction in each source database:
- KEGG R06665: Urdamycinone F <=> Aquayamycin + H2O
- ModelSEED rxn04500 (R06665): Urdamycinone F = H2O + Aquayamycin
